FHIT (Homo sapiens): relations recorded in HumanCyc
Pathway Commons derived these pairs by rule from the database's reactions. Any PMIDs belong to those reactions, and may not test the pair.

FHIT catalyses a step that precedes the step catalysed by AK1; AK2; AK3; AK4; AK5 [PMID 10215863]; AK7; AK8; AMPD1; AMPD2 [PMID 7646062, 15646034]; AMPD3; NT5C1A [PMID 8967393, 11133996]; NT5C1B; NT5C2; NT5C3A; NT5E.
FHIT controls consumption of P(1),P(3)-bis(5'-adenosyl) triphosphate(4-).
FHIT controls production of adenosine 5'-monophosphate(2-).